VTI1B: innate immunity interactions
Curated in InnateDB. Organism: Homo sapiens.

- VTI1B interacts with CFTR (physical association). affinity chromatography technology, epithelial cell, ovary cell line, PMID 18570918